TFIID
Type: complex
Organism: Homo sapiens
Identifier: SIGNOR-C343
Members: TAF4, TBP, TAF1, TAF6, TAF10, TAF5, TAF13, TAF11, TAF7, TAF12, TAF9, TAF3, TAF2, TAF8

Targets:
- TFIID (complex) up-regulates the activity of POLR2A by binding. PMID 27096372
- TFIID (complex) up-regulates the activity of GTF2B by relocalization. PMID 8990153
- TFIID (complex) up-regulates the activity of TFIIA (complex) by relocalization. PMID 8990153